MNXR198704: 4,5-dihydro-4-oxo-5-imidazolepropanoate hydro-lyase

Reaction: trans-urocanate (MNXM1108290) + H(+) (MNXM1) + H2O (WATER) = 3-(4-oxo-4,5-dihydro-1H-imidazol-5-yl)propanoic acid (MNXM1372141)
Mass and charge balanced.
Compounds:
- trans-urocanate (MNXM1108290; chebi:17771), C6H5N2O2, charge -1, SMILES O=C([O-])/C=C/C1=CNC=N1
- H(+) (MNXM1; mnx:PROTON), H, charge 1, SMILES [H+]
- H2O (WATER; mnx:WATER), H2O, charge 0, SMILES [H]O[H]
- 3-(4-oxo-4,5-dihydro-1H-imidazol-5-yl)propanoic acid (MNXM1372141; chebi:27384), C6H8N2O3, charge 0, SMILES O=C(O)CCC1NC=NC1=O
EC numbers: 4.2.1.49 (urocanate hydratase)

The same reaction in each source database:
- KEGG R02914 (4,5-dihydro-4-oxo-5-imidazolepropanoate hydro-lyase): 4-Imidazolone-5-propanoate <=> Urocanate + H2O
- MetaCyc UROCANATE-HYDRATASE-RXN: 4-imidazolone-5-propanoate <= urocanate + H2O
- ModelSEED rxn02085 (4,5-Dihydro-4-oxo-5-imidazolepropanoate hydro-lyase; 3-(5-oxo-4,5-dihydro-3H-imidazol-4-yl)propanoate hydro-lyase; 3-(5-oxo-4,5-dihydro-3H-imidazol-4-yl)propanoate hydro-lyase (urocanate-forming); R02914; urocanase; urocanate hydratase): 4-Imidazolone-5-propanoate = H2O + Urocanate
